MNXR137592: trehalose-monomycolate-phosphatase

Reaction: trans-methoxy-1-trehalose-monomyclolate (MNXM13145) + phosphate (MNXM9) = trans-methoxy-1-trehalose-monomyclolate-phosphate (MNXM13146) + H2O (WATER)
Not balanced or not checked.
Compounds:
- trans-methoxy-1-trehalose-monomyclolate (MNXM13145; seedM:cpd16990)
- phosphate (MNXM9; chebi:43474), HO4P, charge -2, SMILES [H]OP(=O)([O-])[O-]
- trans-methoxy-1-trehalose-monomyclolate-phosphate (MNXM13146; seedM:cpd16991)
- H2O (WATER; mnx:WATER), H2O, charge 0, SMILES [H]O[H]

The same reaction in each source database:
- ModelSEED rxn13551 (trehalose-monomycolate-phosphatase; TMMP3): H2O + trans-methoxy-1-trehalose-monomyclolate-phosphate = Phosphate + H+ + trans-methoxy-1-trehalose-monomyclolate
